WDR18 (Homo sapiens): relations recorded in Comparative Toxicogenomics Database
Gene-to-gene relations here were derived automatically, often by joining two papers through a shared chemical. They need not mean that one gene acts on the other.

WDR18 has its expression controlled by FGF2 [PMID 37664457].
WDR18 is affected by 2-methylcholine [PMID 21179406]; 2-palmitoylglycerol [PMID 37199045]; Copper [PMID 20971185]; acrolein [PMID 32699268]; acrylamide [PMID 32763439]; all-trans-retinoic acid [PMID 15894607]; alpha-pinene [PMID 32699268]; atrazine [PMID 22378314]; bisphenol A [PMID 37567409]; ethyl methanesulfonate [PMID 23649840]; ivermectin [PMID 32959892]; methyl methanesulfonate [PMID 23649840]; ozone [PMID 32699268]; paracetamol [PMID 29067470]; sunitinib [PMID 31533062]; testosterone enanthate [PMID 17440010]; urethane [PMID 28818685]; valproic acid [PMID 29154799]; volatile organic compound [PMID 32699268].